Kit ligand (gene KITLG, UniProt P21581, HMDBP12086); also called Hematopoietic growth factor KL, Mast cell growth factor, Stem cell factor, c-Kit ligand, MGF, SCF

Organism: Rattus norvegicus
Specific function: Ligand for the receptor-type protein-tyrosine kinase KIT. Plays an essential role in the regulation of cell survival and proliferation, hematopoiesis, stem cell maintenance, gametogenesis, mast cell development, migration and function, and in melanogenesis. KITLG/SCF binding can activate several signaling pathways. Promotes phosphorylation of PIK3R1, the regulatory subunit of phosphatidylinositol 3-kinase, and subsequent activation of the kinase AKT1. KITLG/SCF and KIT also transmit signals via GRB2 and activation of RAS, RAF1 and the MAP kinases MAPK1/ERK2 and/or MAPK3/ERK1. KITLG/SCF and KIT promote activation of STAT family members STAT1, STAT3 and STAT5. KITLG/SCF and KIT promote activation of PLCG1, leading to the production of the cellular signaling molecules diacylglycerol and inositol 1,4,5-trisphosphate. KITLG/SCF acts synergistically with other cytokines, probably interleukins.
Domains: SCF (PF02404)

Associated metabolites
Diacylglycerol

Pathways
Hematopoietic cell lineage (map04640); MAPK signaling pathway (map04010); Melanogenesis (map04916); Phospholipase D signaling pathway (map04072); PI3K-Akt signaling pathway (map04151); Rap1 signaling pathway (map04015); Ras signaling pathway (map04014)

Gene Ontology
Biological process: ovarian follicle development; positive regulation of peptidyl-tyrosine phosphorylation; embryonic hemopoiesis; positive regulation of Ras protein signal transduction; positive regulation of MAP kinase activity; negative regulation of apoptotic process; male gonad development; ectopic germ cell programmed cell death; cell adhesion; extrinsic apoptotic signaling pathway in absence of ligand; positive regulation of cell proliferation; negative regulation of mast cell apoptotic process; neural crest cell migration; positive regulation of hematopoietic stem cell proliferation; positive regulation of leukocyte migration; positive regulation of mast cell proliferation; positive regulation of melanocyte differentiation; positive regulation of myeloid leukocyte differentiation
Cellular component: lamellipodium; filopodium; integral to membrane; cytoplasm; plasma membrane; cytoskeleton; extracellular space
Molecular function: cytokine activity; stem cell factor receptor binding; growth factor activity

References
PMID 2208279, PMID 1708771, PMID 2208278